LSM11: pathway-derived functional interactions
Reactome functional interaction network. Organism: Homo sapiens.

LSM11 is functionally linked, without direction, to [same complex, shared input] NCBP1, NCBP2, SLBP.
LSM11 is functionally linked, without direction, to [same complex] LSM10, SNRPB, SNRPD3, SNRPE, SNRPF, SNRPG, ZNF473.